Enzyme class EC 3.11.-.-: Hydrolases > Acting on carbon-phosphorus bonds

Members:

- EC 3.11.1.-: Acting on carbon-phosphorus bonds
